pentalenolactone-E,2-oxoglutarate:oxygen oxidoreductase
KEGG reaction R10144

[Equation]
Pentalenolactone E + 2-Oxoglutarate + Oxygen <=> Pentalenolactone F + Succinate + CO2

[Compounds]
* Oxygen (C00007, O2)
* CO2 (C00011, CO2)
* 2-Oxoglutarate (C00026, C5H6O5)
* Succinate (C00042, C4H6O4)
* Pentalenolactone F (C20397, C15H18O5)
* Pentalenolactone E (C20398, C15H18O4)

[Substrate-product pairs]
* Pentalenolactone F / Pentalenolactone E (RC03060)

[Enzymes]
* pentalenolactone F synthase (EC 1.14.11.36)

[Comment]
* the second step of two-step reaction (see R10145, R10143+R10144)

[Cross-references]
* RHEA: 34590
